Butyric Acid (part 1 of 2)
Mus musculus, Comparative Toxicogenomics Database, MeSH D020148

Butyric Acid results in increased expression of mRNA:
- Crebbp, Esr2, Oxt (PMID 22687346)
- Atf3, Trp53 (PMID 37341073)
- Cck (PMID 12431849)

Butyric Acid results in decreased expression of mRNA:
- Myc, Nfe2l2, Slc7a11 (PMID 37341073)

Butyric Acid results in increased acetylation of protein:
- H4c16 (PMID 15103026)

Butyric Acid results in increased expression of protein:
- Park7 (PMID 21372141)

Interactions in context:
- Butyric Acid affects the reaction [9,10-Dimethyl-1,2-benzanthracene results in increased expression of AGO2 mRNA] (PMID 24792773)
- Butyric Acid affects the reaction [9,10-Dimethyl-1,2-benzanthracene results in increased expression of AGO2 protein] (PMID 24792773)
- [Butyric Acid co-treated with Niacinamide co-treated with Glucaric Acid] inhibits the reaction [9,10-Dimethyl-1,2-benzanthracene results in decreased expression of APAF1 mRNA] (PMID 25478867)
- [Butyric Acid co-treated with Niacinamide co-treated with Glucaric Acid] inhibits the reaction [9,10-Dimethyl-1,2-benzanthracene results in decreased expression of APAF1 protein] (PMID 25478867)
- Butyric Acid inhibits the reaction [9,10-Dimethyl-1,2-benzanthracene results in decreased expression of APAF1 mRNA] (PMID 25478867)
- Butyric Acid inhibits the reaction [9,10-Dimethyl-1,2-benzanthracene results in decreased expression of APAF1 protein] (PMID 25478867)
- [ATF3 protein binds to SLC7A11 promoter] promotes the reaction [Butyric Acid results in decreased expression of SLC7A11 mRNA] (PMID 37341073)
- ATF3 protein promotes the reaction [Butyric Acid results in decreased expression of SLC7A11 mRNA] (PMID 37341073)
- [Butyric Acid co-treated with Niacinamide co-treated with Glucaric Acid] inhibits the reaction [9,10-Dimethyl-1,2-benzanthracene results in decreased expression of BAX mRNA] (PMID 25478867)
- [Butyric Acid co-treated with Niacinamide co-treated with Glucaric Acid] inhibits the reaction [9,10-Dimethyl-1,2-benzanthracene results in decreased expression of BAX protein] (PMID 25478867)
- Butyric Acid inhibits the reaction [9,10-Dimethyl-1,2-benzanthracene results in decreased expression of BAX mRNA] (PMID 25478867)
- Butyric Acid inhibits the reaction [9,10-Dimethyl-1,2-benzanthracene results in decreased expression of BAX protein] (PMID 25478867)
- [Butyric Acid co-treated with Niacinamide co-treated with Glucaric Acid] inhibits the reaction [9,10-Dimethyl-1,2-benzanthracene results in increased expression of BCL2 mRNA] (PMID 25478867)
- [Butyric Acid co-treated with Niacinamide co-treated with Glucaric Acid] inhibits the reaction [9,10-Dimethyl-1,2-benzanthracene results in increased expression of BCL2 protein] (PMID 25478867)
- Butyric Acid inhibits the reaction [9,10-Dimethyl-1,2-benzanthracene results in increased expression of BCL2 mRNA] (PMID 25478867)
- Butyric Acid inhibits the reaction [9,10-Dimethyl-1,2-benzanthracene results in increased expression of BCL2 protein] (PMID 25478867)
- Butyric Acid inhibits the reaction [9,10-Dimethyl-1,2-benzanthracene results in increased expression of BMI1 mRNA] (PMID 24792773)
- Butyric Acid inhibits the reaction [9,10-Dimethyl-1,2-benzanthracene results in increased expression of BMI1 protein] (PMID 24792773)
- [Butyric Acid co-treated with Niacinamide co-treated with Glucaric Acid] inhibits the reaction [9,10-Dimethyl-1,2-benzanthracene results in decreased activity of CASP3 protein] (PMID 25478867)
- [Butyric Acid co-treated with Niacinamide co-treated with Glucaric Acid] inhibits the reaction [9,10-Dimethyl-1,2-benzanthracene results in decreased expression of CASP3 mRNA] (PMID 25478867)
- [Butyric Acid co-treated with Niacinamide co-treated with Glucaric Acid] inhibits the reaction [9,10-Dimethyl-1,2-benzanthracene results in decreased expression of CASP3 protein] (PMID 25478867)
- Butyric Acid inhibits the reaction [9,10-Dimethyl-1,2-benzanthracene results in decreased activity of CASP3 protein] (PMID 25478867)
- Butyric Acid inhibits the reaction [9,10-Dimethyl-1,2-benzanthracene results in decreased expression of CASP3 mRNA] (PMID 25478867)
- Butyric Acid inhibits the reaction [9,10-Dimethyl-1,2-benzanthracene results in decreased expression of CASP3 protein] (PMID 25478867)
- [Butyric Acid co-treated with Niacinamide co-treated with Glucaric Acid] inhibits the reaction [9,10-Dimethyl-1,2-benzanthracene results in decreased activity of CASP9 protein] (PMID 25478867)
- [Butyric Acid co-treated with Niacinamide co-treated with Glucaric Acid] inhibits the reaction [9,10-Dimethyl-1,2-benzanthracene results in decreased expression of CASP9 mRNA] (PMID 25478867)
- [Butyric Acid co-treated with Niacinamide co-treated with Glucaric Acid] inhibits the reaction [9,10-Dimethyl-1,2-benzanthracene results in decreased expression of CASP9 protein] (PMID 25478867)
- Butyric Acid inhibits the reaction [9,10-Dimethyl-1,2-benzanthracene results in decreased activity of CASP9 protein] (PMID 25478867)
- Butyric Acid inhibits the reaction [9,10-Dimethyl-1,2-benzanthracene results in decreased expression of CASP9 mRNA] (PMID 25478867)
- Butyric Acid inhibits the reaction [9,10-Dimethyl-1,2-benzanthracene results in decreased expression of CASP9 protein] (PMID 25478867)
- Butyric Acid inhibits the reaction [[Permethrin co-treated with Pyridostigmine Bromide co-treated with Corticosterone] results in increased expression of CCL2 mRNA] (PMID 29751049)
- Butyric Acid inhibits the reaction [[Permethrin co-treated with Pyridostigmine Bromide co-treated with Corticosterone] results in increased expression of CD68 mRNA] (PMID 29751049)
- [Butyric Acid co-treated with Niacinamide co-treated with Glucaric Acid] inhibits the reaction [9,10-Dimethyl-1,2-benzanthracene results in decreased expression of CDKN1A mRNA] (PMID 25478867)
- [Butyric Acid co-treated with Niacinamide co-treated with Glucaric Acid] inhibits the reaction [9,10-Dimethyl-1,2-benzanthracene results in decreased expression of CDKN1A protein] (PMID 25478867)
- Butyric Acid inhibits the reaction [9,10-Dimethyl-1,2-benzanthracene results in decreased expression of CDKN1A mRNA] (PMID 25478867)
- Butyric Acid inhibits the reaction [9,10-Dimethyl-1,2-benzanthracene results in decreased expression of CDKN1A protein] (PMID 25478867)
- Butyric Acid inhibits the reaction [9,10-Dimethyl-1,2-benzanthracene results in decreased expression of CDKN2A mRNA] (PMID 24792773)
- Butyric Acid inhibits the reaction [9,10-Dimethyl-1,2-benzanthracene results in decreased expression of CDKN2A protein] (PMID 24792773)
- Butyric Acid inhibits the reaction [9,10-Dimethyl-1,2-benzanthracene results in increased methylation of CDKN2A promoter] (PMID 24792773)
- Butyric Acid promotes the reaction [Tetrachlorodibenzodioxin results in increased expression of CYP1A1 mRNA] (PMID 31621310)
- Butyric Acid promotes the reaction [Tetrachlorodibenzodioxin results in increased expression of CYP1B1 mRNA] (PMID 31621310)
- Butyric Acid affects the reaction [9,10-Dimethyl-1,2-benzanthracene results in increased expression of DICER1 mRNA] (PMID 24792773)
- Butyric Acid affects the reaction [9,10-Dimethyl-1,2-benzanthracene results in increased expression of DICER1 protein] (PMID 24792773)
- Butyric Acid affects the reaction [9,10-Dimethyl-1,2-benzanthracene results in increased expression of DNMT1 mRNA] (PMID 24792773)
- Butyric Acid affects the reaction [9,10-Dimethyl-1,2-benzanthracene results in increased expression of DNMT1 protein] (PMID 24792773)
- Butyric Acid inhibits the reaction [[Permethrin co-treated with Pyridostigmine Bromide co-treated with Corticosterone] results in decreased expression of HCAR2 protein] (PMID 29751049)
- Butyric Acid affects the reaction [9,10-Dimethyl-1,2-benzanthracene results in increased expression of HDAC1 mRNA] (PMID 24792773)
- Butyric Acid affects the reaction [9,10-Dimethyl-1,2-benzanthracene results in increased expression of HDAC1 protein] (PMID 24792773)
- Butyric Acid inhibits the reaction [[Permethrin co-treated with Pyridostigmine Bromide co-treated with Corticosterone] results in increased secretion of HMGB1 protein] (PMID 29751049)
- [Sodium Acetate co-treated with Butyric Acid co-treated with sodium propionate] inhibits the reaction [Fluorides results in increased expression of IFNG mRNA] (PMID 37269894)
- [Sodium Acetate co-treated with Butyric Acid co-treated with sodium propionate] inhibits the reaction [Fluorides results in increased expression of IKBKB mRNA] (PMID 37269894)
- [Sodium Acetate co-treated with Butyric Acid co-treated with sodium propionate] inhibits the reaction [Fluorides results in increased expression of IKBKB protein] (PMID 37269894)
- Butyric Acid inhibits the reaction [[Permethrin co-treated with Pyridostigmine Bromide co-treated with Corticosterone] results in increased expression of and results in increased secretion of IL1B protein] (PMID 29751049)
- Butyric Acid inhibits the reaction [[Permethrin co-treated with Pyridostigmine Bromide co-treated with Corticosterone] results in increased expression of IL1B mRNA] (PMID 29751049)
- [Sodium Acetate co-treated with Butyric Acid co-treated with sodium propionate] inhibits the reaction [Fluorides results in increased expression of IL6 mRNA] (PMID 37269894)
- Butyric Acid inhibits the reaction [[Permethrin co-treated with Pyridostigmine Bromide co-treated with Corticosterone] results in increased secretion of LEP protein] (PMID 29751049)
- LEPR affects the abundance of Butyric Acid (PMID 20567778)
- Butyric Acid inhibits the reaction [9,10-Dimethyl-1,2-benzanthracene affects the expression of MIR203 mRNA] (PMID 24792773)
- Butyric Acid inhibits the reaction [9,10-Dimethyl-1,2-benzanthracene results in increased methylation of MIR203 promoter] (PMID 24792773)
- Butyric Acid promotes the reaction [erastin results in decreased expression of MKI67 protein] (PMID 37341073)
- Butyric Acid affects the reaction [9,10-Dimethyl-1,2-benzanthracene results in increased expression of MYC mRNA] (PMID 24792773)
- Butyric Acid inhibits the reaction [9,10-Dimethyl-1,2-benzanthracene results in increased expression of MYC protein] (PMID 24792773)
- [Sodium Acetate co-treated with Butyric Acid co-treated with sodium propionate] inhibits the reaction [Fluorides results in increased expression of MYD88 mRNA] (PMID 37269894)
- [Sodium Acetate co-treated with Butyric Acid co-treated with sodium propionate] inhibits the reaction [Fluorides results in decreased expression of NFKBIA protein] (PMID 37269894)
- Butyric Acid inhibits the reaction [[Permethrin co-treated with Pyridostigmine Bromide co-treated with Corticosterone] results in decreased expression of OCLN protein] (PMID 29751049)
- Butyric Acid inhibits the reaction [[Permethrin co-treated with Pyridostigmine Bromide co-treated with Corticosterone] results in increased expression of PFKP mRNA] (PMID 29751049)
- Butyric Acid inhibits the reaction [[Permethrin co-treated with Pyridostigmine Bromide co-treated with Corticosterone] results in increased expression of PPARA mRNA] (PMID 29751049)
- Butyric Acid inhibits the reaction [[Permethrin co-treated with Pyridostigmine Bromide co-treated with Corticosterone] results in decreased expression of PPARG mRNA] (PMID 29751049)
- [Sodium Acetate co-treated with Butyric Acid co-treated with sodium propionate] inhibits the reaction [Fluorides results in increased expression of and results in increased phosphorylation of RELA protein] (PMID 37269894)
- [Sodium Acetate co-treated with Butyric Acid co-treated with sodium propionate] inhibits the reaction [Fluorides results in increased expression of RELA mRNA] (PMID 37269894)
- Butyric Acid inhibits the reaction [Manganese results in decreased expression of SLC1A2 mRNA] (PMID 28610743)
- Butyric Acid inhibits the reaction [Manganese results in decreased expression of SLC1A2 protein] (PMID 28610743)
- Butyric Acid inhibits the reaction [Manganese results in decreased expression of SLC1A3 mRNA] (PMID 28610743)
- Butyric Acid inhibits the reaction [Manganese results in decreased expression of SLC1A3 protein] (PMID 28610743)
- Butyric Acid inhibits the reaction [[Permethrin co-treated with Pyridostigmine Bromide co-treated with Corticosterone] results in increased expression of SLC2A1 mRNA] (PMID 29751049)
- Butyric Acid inhibits the reaction [[Permethrin co-treated with Pyridostigmine Bromide co-treated with Corticosterone] results in increased expression of SLC2A4 mRNA] (PMID 29751049)
- SLC4A2 protein results in increased uptake of Butyric Acid (PMID 9563070)
- Butyric Acid inhibits the reaction [[Permethrin co-treated with Pyridostigmine Bromide co-treated with Corticosterone] results in increased expression of SREBF1 mRNA] (PMID 29751049)
- [Sodium Acetate co-treated with Butyric Acid co-treated with sodium propionate] inhibits the reaction [Fluorides results in increased expression of TGFB1 mRNA] (PMID 37269894)
- [Sodium Acetate co-treated with Butyric Acid co-treated with sodium propionate] inhibits the reaction [Fluorides results in increased expression of TLR2 mRNA] (PMID 37269894)
- [Sodium Acetate co-treated with Butyric Acid co-treated with sodium propionate] inhibits the reaction [Fluorides results in increased expression of TLR2 protein] (PMID 37269894)
- Butyric Acid inhibits the reaction [[Permethrin co-treated with Pyridostigmine Bromide co-treated with Corticosterone] results in increased expression of TLR4 protein] (PMID 29751049)
- [Sodium Acetate co-treated with Butyric Acid co-treated with sodium propionate] inhibits the reaction [Fluorides results in increased expression of TLR4 mRNA] (PMID 37269894)
- [Sodium Acetate co-treated with Butyric Acid co-treated with sodium propionate] inhibits the reaction [Fluorides results in increased expression of TLR4 protein] (PMID 37269894)
- Butyric Acid inhibits the reaction [[Permethrin co-treated with Pyridostigmine Bromide co-treated with Corticosterone] results in increased expression of TLR5 protein] (PMID 29751049)
- Butyric Acid inhibits the reaction [[Permethrin co-treated with Pyridostigmine Bromide co-treated with Corticosterone] results in increased expression of TNF mRNA] (PMID 29751049)
- [Sodium Acetate co-treated with Butyric Acid co-treated with sodium propionate] inhibits the reaction [Fluorides results in increased expression of TNF mRNA] (PMID 37269894)
- [Butyric Acid co-treated with Niacinamide co-treated with Glucaric Acid] inhibits the reaction [9,10-Dimethyl-1,2-benzanthracene results in increased expression of TRP53 mRNA alternative form] (PMID 25478867)
- [Butyric Acid co-treated with Niacinamide co-treated with Glucaric Acid] inhibits the reaction [9,10-Dimethyl-1,2-benzanthracene results in increased expression of TRP53 protein] (PMID 25478867)
- Butyric Acid inhibits the reaction [9,10-Dimethyl-1,2-benzanthracene results in increased expression of TRP53 mRNA alternative form] (PMID 25478867)
- Butyric Acid inhibits the reaction [9,10-Dimethyl-1,2-benzanthracene results in increased expression of TRP53 protein] (PMID 25478867)

Effects on cell and tissue processes:
- [[EGF protein co-treated with Oncostatin M co-treated with Dexamethasone co-treated with Niacinamide co-treated with Ascorbic Acid] affects the reaction [[HGF protein co-treated with Dimethyl Sulfoxide co-treated with Butyric Acid] results in increased hepatocyte differentiation]] affects the reaction [Arsanilic Acid affects alkaline phosphatase activity], in Embryonic Stem Cells (PMID 23108452)
- [[EGF protein co-treated with Oncostatin M co-treated with Dexamethasone co-treated with Niacinamide co-treated with Ascorbic Acid] affects the reaction [[HGF protein co-treated with Dimethyl Sulfoxide co-treated with Butyric Acid] results in increased hepatocyte differentiation]] affects the reaction [Carbon Tetrachloride affects alkaline phosphatase activity], in Embryonic Stem Cells (PMID 23108452)
